Reaction class: C8x-C8y:*-N2b:C8x+C8y-C8x+C8y
KEGG reaction class RC02112 (atom-type changes at the reaction centre, the different atoms and the matched atoms)

Substrate-product pairs
* Met-Arg-Tyr-Leu-His / Met-Arg-(3-NO2)-Tyr-Leu-His
* 2-Amino-4,6-dinitrotoluene / 2-Amino-4-nitrotoluene

Reactions
* Met-Arg-Tyr-Leu-His + Nitric oxide + Oxygen + Reduced ferredoxin + H+ <=> Met-Arg-(3-NO2)-Tyr-Leu-His + H2O + Oxidized ferredoxin (R13422)
* 2-Amino-4,6-dinitrotoluene <=> 2-Amino-4-nitrotoluene (R08033)
